pectin degradation II (MetaCyc pathway)

5 reactions in ModelSEED biochemistry, ordered through shared intermediates.

1. H2O => D-Galacturonate
  Poly(1,4-alpha-D-galacturonate) galacturonohydrolase, rxn06064; EC 3.2.1.15, 3.2.1.67
2. D-Galacturonate <=> D-Tagaturonate
  D-Galacturonate aldose-ketose-isomerase, rxn01457; EC 5.3.1.12; dG'0 0.3 +/- 0.5 kcal/mol (eQuilibrator)
3. D-Tagaturonate <=> FRUCTURONATE
  unnamed reaction, rxn44602; EC 5.1.2.7; dG'0 0.6 +/- 0.3 kcal/mol (eQuilibrator)
4. H2O + Methylesterified-homogalacturonan <=> H+ + Methanol + 1-4-alpha-D-galacturonosyl
  RXN-2102.c, rxn23769; EC 3.1.1.11
5. H2O + Pectin <=> H+ + Methanol + 1-4-alpha-D-galacturonosyl
  unnamed reaction, rxn44061; EC 3.1.1.11

Classes: Pectin Degradation; Polysaccharide Degradation; Polymeric Compound Degradation; Carbohydrate Degradation; Degradation/Utilization/Assimilation